A drug

## Properties
- Formula: C13H12N2O3S
- Exact mass: 276.0569
- Mol weight: 276.31

## Efficacy
- Antibacterial

The drug described above: Sulfabenzamide (USP/INN)
KEGG drug D05946

## Comment
- Component of Trysul (TN)

## Cross-references
- CAS: 127-71-9
- PubChem: 47207604
- PDB-CCD: BS4[PDBj]
- LigandBox: D05946
- NIKKAJI: J5.400C
